MNXR195332: reaction in the MetaNetX namespace

Reaction: diphosphate (MNXM11) + alpha-acoradiene (MNXM89479) = cis,trans-Farnesyl diphosphate (MNXM167438)
Not balanced or not checked.
Compounds:
- diphosphate (MNXM11; chebi:33019), HO7P2, charge -3, SMILES [H]OP(=O)([O-])OP(=O)([O-])[O-]
- alpha-acoradiene (MNXM89479; chebi:172926), C15H24, charge 0, SMILES C=C(C)[C@@H]1CC[C@@H](C)[C@]12CC=C(C)CC2
- cis,trans-Farnesyl diphosphate (MNXM167438; sabiorkM:27414)
EC numbers: 4.2.3

The same reaction in each source database:
- SABIO-RK 15980: cis,trans-Farnesyl diphosphate = Diphosphate + alpha-Acoradiene
